MNXR129918: reaction in the MetaNetX namespace

Reaction: 2-Aminobenzoyl-KLR (MNXM162274) + SHKQ-N-(2,4-dinitrophenyl)ethylenediamine (MNXM169105) = 2-Aminobenzoyl-KLRSHKQ-N-(2,4-dinitrophenyl)ethylenediamine (MNXM165774) + H2O (WATER)
Not balanced or not checked.
Compounds:
- 2-Aminobenzoyl-KLR (MNXM162274; sabiorkM:25697)
- SHKQ-N-(2,4-dinitrophenyl)ethylenediamine (MNXM169105; sabiorkM:25725)
- 2-Aminobenzoyl-KLRSHKQ-N-(2,4-dinitrophenyl)ethylenediamine (MNXM165774; sabiorkM:25552)
- H2O (WATER; mnx:WATER), H2O, charge 0, SMILES [H]O[H]
EC numbers: 3.4.21

The same reaction in each source database:
- SABIO-RK 10653: H2O + 2-Aminobenzoyl-KLRSHKQ-N-(2,4-dinitrophenyl)ethylenediamine = 2-Aminobenzoyl-KLR + SHKQ-N-(2,4-dinitrophenyl)ethylenediamine
